MNXR173509: 1,2-Dihydronaphthalene-1,2-diol dehydrogenase

Reaction: (1R,2S)-1,2-dihydronaphthalene-1,2-diol (MNXM1690) + NADP(+) (MNXM5) = H(+) (MNXM1) + NADPH (MNXM738702) + naphthalene-1,2-diol (MNXM842)
Mass and charge balanced.
Compounds:
- (1R,2S)-1,2-dihydronaphthalene-1,2-diol (MNXM1690; chebi:44343), C10H10O2, charge 0, SMILES O[C@@H]1C2=C(C=CC=C2)C=C[C@@H]1O
- NADP(+) (MNXM5; chebi:58349), C21H25N7O17P3, charge -3, SMILES NC(=O)C1=CC=C[N+]([C@@H]2O[C@H](COP(=O)([O-])OP(=O)([O-])OC[C@H]3O[C@@H](N4C=NC5=C4N=CN=C5N)[C@H](OP(=O)([O-])[O-])[C@@H]3O)[C@@H](O)[C@H]2O)=C1
- H(+) (MNXM1; mnx:PROTON), H, charge 1, SMILES [H+]
- NADPH (MNXM738702; chebi:57783), C21H26N7O17P3, charge -4, SMILES NC(=O)C1=CN([C@@H]2O[C@H](COP(=O)([O-])OP(=O)([O-])OC[C@H]3O[C@@H](N4C=NC5=C4N=CN=C5N)[C@H](OP(=O)([O-])[O-])[C@@H]3O)[C@@H](O)[C@H]2O)C=CC1
- naphthalene-1,2-diol (MNXM842; chebi:17435), C10H8O2, charge 0, SMILES OC1=C(O)C2=CC=CC=C2C=C1
EC numbers: 1.3.1.20 (trans-1,2-dihydrobenzene-1,2-diol dehydrogenase)

The same reaction in each source database:
- ModelSEED rxn15647 (1,2-Dihydronaphthalene-1,2-diol dehydrogenase; R07015): NADP + cis-1,2-Dihydronaphthalene-1,2-diol = NADPH + H+ + 1,2-Naphthalenediol
